Organism: Stutzerimonas stutzeri (strain A1501) (Pseudomonas stutzeri)

Sub-pathway: malonyl-CoA from acetyl-CoA
Step 1 of 1: Acetyl-coenzyme A carboxylase carboxyl transferase subunit alpha, gene accA (PST_1553), UniProt A4VJT7, EC 2.1.3.15
  N(6)-carboxybiotinyl-L-lysyl-[protein] + acetyl-CoA = N(6)-biotinyl-L-lysyl-[protein] + malonyl-CoA [RHEA:54728]
  Location: Cytoplasm
  Function: Component of the acetyl coenzyme A carboxylase (ACC) complex. First, biotin carboxylase catalyzes the carboxylation of biotin on its carrier protein (BCCP) and then the CO(2) group is transferred by the carboxyltransferase to acetyl-CoA to form malonyl-CoA.
  Evidence for the pathway: by sequence model
Step 1 of 1: Acetyl-coenzyme A carboxylase carboxyl transferase subunit beta, gene accD (PST_1780), UniProt A4VKF5, EC 2.1.3.15
  N(6)-carboxybiotinyl-L-lysyl-[protein] + acetyl-CoA = N(6)-biotinyl-L-lysyl-[protein] + malonyl-CoA [RHEA:54728]
  Cofactors: Zn(2+)
  Location: Cytoplasm
  Evidence for the pathway: by sequence model

Pathway: malonyl-CoA biosynthesis (lipid metabolism) in Stutzerimonas stutzeri (strain A1501) (Pseudomonas stutzeri).
